MNXR178446: RXN0-5322.c

Reaction: CPLX0-2861 + phosphate = CPLX0-7657
Not balanced or not checked.

The same reaction in each source database:
- ModelSEED rxn28703 (RXN0-5322.c): Phosphate + CPLX0-2861 = CPLX0-7657
